Sdc1: innate immunity interactions
Curated in InnateDB. Organism: Mus musculus.

- Sdc1 interacts with Cxcl1 (physical association). coimmunoprecipitation, bronchoalveolar lavage, PMID 12464176
- Sdc1 interacts with Stat3 (physical association; Sdc1 dna). chromatin immunoprecipitation assays, fibroblast, embryonic fibroblast cell line, PMID 19282476